Transcription factor: NR2E1 (nuclear receptor subfamily 2 group E member 1)
Species: Homo sapiens
Database: OmniPath curated transcription factor targets

Targets, with the resources that list them (1):
- PTEN (phosphatase and tensin homolog): CollecTRI, DoRothEA, DoRothEA-A, ExTRI, PAZAR, TFe; PMID 16702404, 17873065, 18391013
